Pathway figure: Proposed biosynthetic pathway for acetylaranotin and boydin derivatives
Paper: Non-ribosomal Peptide Synthetase Gene Clusters in the Human Pathogenic Fungus Scedosporium apiospermum. Yohann Le Govic, et al. Front Microbiol. 2019;10:2062. PMC6737921, F4
Candidate Homo sapiens genes, from OCR of the figure and alias matching: ACD

Caption: Proposed biosynthetic pathway for acetylaranotin and boydin derivatives. For each step, the genes involved as well as their putative function are depicted in pink and blue, respectively. The gene SAPIO_CDS6445, located outside of ETP1828 gene cluster, corresponds to the best hit against gtmA/tmtA and ataS, the major bis-thiomethyltransferase genes responsible for catalyzing the S-methylation step leading to the inactivation of gliotoxin and acetylaranotin compounds, respectively (; ; ). The CDS10214 denotes an unclustered gene coding for a benzoate para-hydroxylase cytochrome P450 potentially responsible for the formation of the dihydrooxepin moiety that converts (i) a diacetate intermediate to aranotin via apoaranotin, (ii) boydin A to bisdethiobis-(methylthio)-deacetylaranotin via bisdethiobis(methylthio)-deacetylapoaranotin, and (iii) boydin B to boydin C. The superscript letters a and b indicate the natural products isolated from S. boydii by and , respectively.
